A proposed model for the rat medicated serum containing YGW on oocyte maturation and subsequent fertilization competence
Effect of Rat Medicated Serum Containing You Gui Wan on Mouse Oocyte In Vitro Maturation and Subsequent Fertilization Competence. Xiao-Hui Jiang, et al. Evid Based Complement Alternat Med. 2014;2014:152010. PMC4228818, Figure 6

A proposed model for the rat medicated serum containing YGW on oocyte maturation and subsequent fertilization competence. The rat medicated serum induces both the cAMP/PKA/MAPK and PKC/MAPK signal pathways but inhibits the NO/cGMP/PKG signal pathway to enhance oocyte nuclear maturation. Additionally, the rat medicated serum may have better effects on oocyte quality that can increase IVF rate. cAMP: cyclic adenosine 3′5-monophosphate; PKA: protein kinase A; CREB: cAMP response element binding protein; MAPK: mitogen-activated protein kinase; MPF: maturation-promoting factor; PKC: protein kinase C; NO: nitric oxide; cGMP: cyclic guanosine 3′5-monophosphate; PKG: protein kinase G; GVBD: germinal vesicle breakdowns; PB1: first polar body.

Text mining of the figure suggests these Homo sapiens genes: PRKACB, PRKG1, CREB3L3, PRKCQ, PRKCD, ATF2, CREM, CREB3L4, ATF1, PRKCZ, CREB3L2, PRKACA, CREB3L1, PRKAR2A, PRKAR2B, MAPK8, MAPK11, MAPK9, MAPK10, PRKCE, PRKCG, PRKCH, PRKCI, PBRM1, MAPK1, MAPK3, PRKACG, MAPK14, CREB3, CREB1, PRKCB, MSLN, PRKAR1A, PRKAR1B, MAPK12, PRKCA, CREB5, PRKD3, MAPK13
